Oxidized dinoflagellate luciferin (cpd20953) in ModelSEED biochemistry

formula C33H36N4O7, charge -2, mass 602.0; SMILES C=CC1=C(C)C(=O)NC1Cc1[nH]c(Cc2[nH]c3c(c2C)C(=O)C(=O)/C3=C2/N[C@H](C(=O)[O-])[C@@H](C)[C@@H]2CCC(=O)[O-])c(CC)c1C; InChIKey RHKAAOSSVJEZNU-LHYWXDRZSA-L

Synonyms: (1S,2S,3S)-1-carboxylato-3-(2-carboxylatoethyl)-12-ethyl-2,8,13,18-tetramethyl-17-vinyl-1,2,3,21-tetrahydro-5,7-ethanobilene-a-19(16H),5(1),5(2)-trione; (2S,3S,4S,5E)-4-(2-carboxylatoethyl)-5-[2-({5-[(3-ethenyl-4-methyl-5-oxo-2,5-dihydro-1H-pyrrol-2-yl)methyl]-3-ethyl-4-methyl-1H-pyrrol-2-yl}methyl)-3-methyl-4,5-dioxo-4,5-dihydrocyclopenta[b]pyrrol-6(1H)-ylidene]-3-methyl-L-prolinate; (2S,3S,4S,5E)-4-(2-carboxylatoethyl)-5-[2-({5-[(3-ethenyl-4-methyl-5-oxo-2,5-dihydro-1H-pyrrol-2-yl)methyl]-3-ethyl-4-methyl-1H-pyrrol-2-yl}methyl)-3-methyl-4,5-dioxo-4,5-dihydrocyclopenta[b]pyrrol-6(1H)-ylidene]-3-methylpyrrolidine-2-carboxylate; dinoflagellate oxyluciferin; oxidised dinoflagellate luciferin(2-); oxy-dinoflagellate luciferin

KEGG C19705; MetaCyc CPD-13068; ChEBI 61708

Formed in:
- O2 + Dinoflagellate luciferin <=> H2O + hn + Oxidized dinoflagellate luciferin (rxn16415, EC 1.13.12.18)
- O2 + Dinoflagellate luciferin <=> H2O + H+ + Oxidized dinoflagellate luciferin + Sulfur-Acceptors (rxn49845)